Organism: Porphyromonas gingivalis (strain ATCC 33277 / DSM 20709 / CIP 103683 / JCM 12257 / NCTC 11834 / 2561)

Sub-pathway: dUMP from dCTP (dUTP route)
Step 2 of 2: Deoxyuridine 5'-triphosphate nucleotidohydrolase, gene dut (PGN_0997), UniProt B2RJH1, EC 3.6.1.23
  dUTP + H2O = dUMP + diphosphate + H(+) [RHEA:10248]
  Cofactors: Mg(2+)
  Evidence for the pathway: by sequence model

Pathway: dUMP biosynthesis (pyrimidine metabolism) in Porphyromonas gingivalis (strain ATCC 33277 / DSM 20709 / CIP 103683 / JCM 12257 / NCTC 11834 / 2561).
